Druggable Sensors of the Unfolded Protein Response
Druggable Sensors of the Unfolded Protein Response. Dustin J. Maly, et al. Nat Chem Biol. ;10(11):892-901. PMC4664160, Figure 4

If ER stress is irremediable, IRE1α becomes hyperactivated and undergoes homo-oligomerization. Under sustained oligomerization, IRE1α’s RNase endonucleolytically degrades hundreds of ER-localized mRNAs containing an N-terminal signal sequence, which depletes ER cargo and protein-folding components to further worsen ER stress. Moreover, when hyperactivated, IRE1α’s RNase directly cleaves select microRNAs that normally repress pro-apoptotic targets. In addition to signaling through RNA substrates, IRE1α oligomerization has been shown to induce activation or upregulation of a number of pro-inflammatory proteins. Finally, sustained IRE1α oligomerization serves as an activation platform for ASK1 and its downstream target JNK. Phosphorylation by JNK has been reported to both activate pro-apoptotic BIM and inhibit anti-apoptotic BCL-2. While a temporary pause in protein translation due to eIF2α phosphorylation can be beneficial for cells under ER stress, a protracted block in translation from sustained PERK signaling is incompatible with survival. Moreover, high levels of CHOP/GADD153 transcription factor can inhibit the expression of anti-apoptotic BCL-2 to hasten cell death and upregulate pro-apoptotic BIM to trigger activation of the mitochondrial-dependent apoptotic pathway.

Possible Homo sapiens genes, matched automatically to the figure's text: EIF2A, TXNIP, ATF4, BCL2, MCL1, NLRP3, BAX
